Anaplerotic Reactions in Escherichia coli O26:H11 str. 11368
Subsystem of iECO26_1355, a genome-scale metabolic model of Escherichia coli O26:H11 str. 11368. It holds 8 reactions and 10 genes.

1. Isocitrate lyase (ICL), EC 4.1.3.1
   Isocitrate -> Glyoxylate + Succinate  (cytosol)
   Genes: aceA

2. Malate synthase (MALS), EC 2.3.3.9
   Acetyl-CoA + Glyoxylate + H2O -> Coenzyme A + H+ + L-Malate  (cytosol)
   Genes: aceB or glcB

3. Malic enzyme (NAD) (ME1), EC 1.1.1.38, 1.1.1.39
   L-Malate + Nicotinamide adenine dinucleotide -> CO2 + Nicotinamide adenine dinucleotide - reduced + Pyruvate  (cytosol)
   Genes: sfcA

4. Malic enzyme (NADP) (ME2), EC 1.1.1.40
   L-Malate + Nicotinamide adenine dinucleotide phosphate -> CO2 + Nicotinamide adenine dinucleotide phosphate - reduced + Pyruvate  (cytosol)
   Genes: maeB

5. Inorganic diphosphatase (PPA), EC 3.6.1.1
   H2O + Diphosphate -> H+ + 2 Phosphate  (cytosol)
   Genes: surE or ppa or ppx

6. Inorganic triphosphatase (PPA2), EC 3.6.1.25
   H2O + Inorganic triphosphate -> H+ + Phosphate + Diphosphate  (cytosol)
   Genes: ppx or surE

7. Phosphoenolpyruvate carboxylase (PPC), EC 4.1.1.31
   CO2 + H2O + Phosphoenolpyruvate -> H+ + Oxaloacetate + Phosphate  (cytosol)
   Genes: ppc

8. Phosphoenolpyruvate carboxykinase (PPCK), EC 4.1.1.49
   ATP + Oxaloacetate -> ADP + CO2 + Phosphoenolpyruvate  (cytosol)
   Genes: pck